Pathway figure: Principle of CRISPR gene editing
Paper: Unraveling of Central Nervous System Disease Mechanisms Using CRISPR Genome Manipulation. Aino Vesikansa. J Cent Nerv Syst Dis. 2018;10:1179573518787469. PMC6043941, F1
Candidate Homo sapiens genes, from OCR of the figure and alias matching: ARMC9, GATA3, CUX1, VPS13A

Caption: Principle of CRISPR gene editing. (A) Single guide RNA (sgRNA) consists of 20-base sequence (guide sequence) specific to the target DNA 5’ of a nonvariable scaffold sequence. sgRNA directs Cas nuclease (here Cas9) to its genomic locus via Watson-Crick base-pairing and targeting of Cas9 can be easily changed by altering only the 20-nt guide sequence within the sgRNA. The only absolute requirement for the Cas nuclease-mediated cleavage is the location of the proto-spacer adjacent motif (PAM) sequence at the 3’ end of the DNA target sequence. Cas nucleases differ in their PAM requirement (5’-NGG-3’ for spCas9) and cleavage pattern, expanding the genomic loci which can be reached and allowing more flexibility for the design of target sites. (B) Repair pathways. After Cas nuclease has incorporated a sequence-specific double-strand break (DSB) in the genomic DNA, the cell repairs cut DNA strand using natural repair pathways. (i) In the absence of a donor template, the cell will repair DSB mainly by error-prone nonhomologous end joining (NHEJ) pathway, which joins the ends of damaged DNA together. This results typically in random insertions and deletions (INDELs) at the site of editing and gene knockout. (ii) Alternatively, HDR pathway can be activated in dividing cells by providing a separate DNA donor template containing sequences homologous to the regions flanking the DSB. HDR requires a recombination event between the damaged target and intact donor strands of DNA and is thus the more accurate mechanism for DSB repair. HDR can be used for generating specific insertions, point mutations, or deletions. DSB, double-strand break; HDR, homology-directed repair; INDEL, insertion-deletion; NHEJ, nonhomologous end joining.
